Caption: Leucocyte transendothelial migration pathway (A) and Toll‐like receptor signalling pathway (B) enriched by differentially expressed genes between acute and chronic hepatitis B virus (HBV) infection. Pink nodes indicate differentially expressed genes
Paper: Identification of key genes and pathways associated with different immune statuses of hepatitis B virus infection. Jinglan Jin, et al. J Cell Mol Med. 2019 Nov;23(11):7474-7489. PMC6815815, F2
Pathway figure: Leucocyte transendothelial migration pathway (A) and Toll‐like receptor signalling pathway (B) enriched by differentially expressed genes between acute and chronic hepatitis B virus (HBV) infection
